# SCGB1D2
Organism: Homo sapiens
Identifier: O95969
Protein name: Secretoglobin family 1D member 2

Regulation collected from pathway and interaction resources:
1. TP53 (Cellular tumor antigen p53) induces transcription of SCGB1D2 [ORegAnno, DoRothEA confidence D; PMID 15843459]

Intercellular roles and location: ecm, ligand regulator, secreted